Ligand: Fbn1
Organism: Mus musculus
Protein name: Fibrillin-1

Receptors in cell-cell communication lists:
Itgav (Integrin alpha-V): listed by Cain 2020, CellTalkDB, ConnectomeDB2025, NicheNet v1, OmniPath ligrecextra, Skelly 2018; inferred from the human pair; predicted; PMID 9643645, 12807887, 17158881, 20686071, 18653538, 8617364
Itgb1 (Integrin beta-1): listed by Cain 2020, ConnectomeDB2025, LIANA mouse consensus, NicheNet v1, OmniPath ligrecextra, Skelly 2018; inferred from the human pair; predicted; PMID 20686071, 18653538, 8617364
Itgb3 (Integrin beta-3): listed by Cain 2020, ConnectomeDB2025, LIANA mouse consensus, NicheNet v1, OmniPath ligrecextra, Skelly 2018; inferred from the human pair; predicted; PMID 12807887, 17158881, 20686071, 8617364
Itga5 (Integrin alpha-5): listed by Cain 2020, ConnectomeDB2025, LIANA mouse consensus, OmniPath ligrecextra, Skelly 2018; inferred from the human pair; PMID 12807887, 20686071
Itgb6 (Integrin beta-6): listed by Cain 2020, ConnectomeDB2025, LIANA mouse consensus, OmniPath ligrecextra, Skelly 2018; inferred from the human pair; PMID 17158881, 32196115
Clstn1 (Calsyntenin-1): listed by NicheNet v1; predicted
Ebp (3-beta-hydroxysteroid-Delta(8),Delta(7)-isomerase): listed by NicheNet v1; predicted